poly[(R)-3-hydroxyoctanoate] hydrolase
KEGG reaction R05796

Equation
Poly[(R)-3-hydroxyoctanoate]n + H2O <=> Poly[(R)-3-hydroxyoctanoate]n + Poly[(R)-3-hydroxyoctanoate]x

Compounds
- H2O (C00001, H2O)
- Poly[(R)-3-hydroxyoctanoate]n (C11549, (C8H14O2)n)
- Poly[(R)-3-hydroxyoctanoate]x (C11550, (C8H14O2)x)

Enzymes
- poly(3-hydroxyoctanoate) depolymerase (EC 3.1.1.76)
